Organism: Homo sapiens

Regulation collected from pathway and interaction resources:
- ATR (Serine/threonine-protein kinase ATR) acts on [this gene product] [SPIKE; PMID 18077418]
- HIF1A (Hypoxia-inducible factor 1-alpha) regulates transcription of [this gene product] [HTRIdb, PAZAR, ReMap, DoRothEA confidence B; PMID 19828020, 21447827]
- AR (Androgen receptor) regulates transcription of [this gene product] [HOCOMOCO, HTRIdb, ReMap, DoRothEA confidence C; PMID 20610535]
- FOXP3 (Forkhead box protein P3) regulates transcription of [this gene product] [HTRIdb; PMID 20554955]
- Small molecules without a cited paper, each acts on [this gene product]: 23725625, 24958200 [CancerDrugsDB]
- Binding partners, no direction known: SMAD9 [HPRD, SPIKE; PMID 15231748]; SMARCA2 [HINT, HPRD, IntAct, SPIKE; PMID 12200431, 36950384, 17145710]; SMARCA4 [HINT, HPRD, IntAct, Lit-BM-17, SPIKE; PMID 11988099, 12200431, 35271311, 36950384, 15170388, 20086098, 21118156, 17145710]; SMARCC2 [HINT, IntAct; PMID 33961781, 35271311, 36950384]

Intercellular roles and location: intracellular, transmembrane

Target: ARID1B
Identifier: Q8NFD5
Protein name: AT-rich interactive domain-containing protein 1B